Organism: Lactobacillus fermentum IFO 3956
Source: RegPrecise 3
Regulator type: RNA regulatory element
Size: 1 genes in 1 operons
Method: comparative genomics reconstruction; positions are relative to the first gene's start codon

Regulated operons:
Operon thrS
  Element: CAAATGCGGGATACG... at -169 (score 57.3)
  thrS (LAF_1830): Threonyl-tRNA synthetase (EC 6.1.1.3)

Regulon: T-box(Thr) regulon
Biological process: Amino acid metabolism
Effector: Thr-tRNA
Regulator family: RF00230
Regulog: T-box(Thr) - Lactobacillaceae
